Haloperidol
Canis lupus familiaris, Comparative Toxicogenomics Database, MeSH D006220

Effects on cell and tissue processes:
- Haloperidol inhibits the reaction [Apomorphine results in decreased regulation of blood pressure], in Cardiovascular System (PMID 3304729)
- Haloperidol inhibits the reaction [Apomorphine results in increased regulation of heart rate], in Cardiovascular System (PMID 3304729)
- Haloperidol inhibits the reaction [Dopamine results in increased vasodilation], in Pancreas (PMID 838228)
- Haloperidol inhibits the reaction [N,N-di-n-propyldopamine results in increased vasodilation], in Kidney, Blood Vessels (PMID 702336)
